Organism: Corynebacterium urealyticum (strain ATCC 43042 / DSM 7109)

Member: Thiazole synthase, gene thiG (cu1108), UniProt B1VH27, EC 2.8.1.10
  [ThiS sulfur-carrier protein]-C-terminal-Gly-aminoethanethioate + 2-iminoacetate + 1-deoxy-D-xylulose 5-phosphate = [ThiS sulfur-carrier protein]-C-terminal Gly-Gly + 2-[(2R,5Z)-2-carboxy-4-methylthiazol-5(2H)-ylidene]ethyl phosphate + 2 H2O + H(+) [RHEA:26297]
  Location: Cytoplasm
  Evidence for the pathway: by sequence model

Pathway: thiamine diphosphate biosynthesis (cofactor biosynthesis) in Corynebacterium urealyticum (strain ATCC 43042 / DSM 7109).
